geranyl-diphosphate:esculetin 8-geranyltransferase
KEGG reaction R11603

Equation:
Geranyl diphosphate + Esculetin <=> Diphosphate + 8-Geranylesculetin

Compounds:
- Diphosphate (C00013, H4P2O7)
- Geranyl diphosphate (C00341, C10H20O7P2)
- Esculetin (C09263, C9H6O4)
- 8-Geranylesculetin (C21496)

Substrate-product pairs:
- Esculetin / 8-Geranylesculetin (RC01869)

Enzymes:
- coumarin 8-geranyltransferase (EC 2.5.1.138)

Orthologs:
- coumarin 8-geranyltransferase (ClPT1, K21587)

Cross-references:
- RHEA: 51867
